HPN: pathway-derived functional interactions
Reactome functional interaction network. Organism: Homo sapiens.

- HPN acts on [catalysis] HGF, MST1.
- HPN is acted on by [expression control] CEBPB, CTCF, EGR1, EP300, GATA1, GATA2, HDAC2, MYC, RAD21, REST, SPI1, YY1.
- HPN is inhibited by (-) [inhibition] SPINT1, SPINT2.